ITIH1: innate immunity interactions
Curated in InnateDB. Organism: Homo sapiens.

- Complex of 103 interactors (physical association). anti bait coimmunoprecipitation, peripheral blood, PMID 22278372